EC 3.4.22.B26: calpain 6 (BRENDA)
Reaction: A microtubule-stabilizing protein. The enzyme lacks the active-site catalytic cysteine residue and proteolytic activity has not been detected.
Class: Hydrolases > Acting on peptide bonds (peptidases) > Cysteine endopeptidases
Synonyms: calpain 6, calpain-6, CAPN6

Protein:
- Homo sapiens, Mus musculus [Marion 2011, Tonami 2011]
- Capn6 (O35646); Mus musculus [Tonami 2007, Miyazaki 2016, Andrique 2018]
- CAPN6 (Q9Y6Q1); Homo sapiens [Andrique 2018]

Inhibitors (-):
- benzyloxycarbonyl-L-leucyl-L-leucinal; Mus musculus [Tonami 2011]
- calpeptin; Mus musculus [Tonami 2011]

Function:
- malfunction (inhibition of calpain-6 with shRNA results in decreased proliferation, increased spontaneous apoptosis and increased sensitivity to doxorubicin and also methotrexate in responsive and resistant osteosarcoma cells); Homo sapiens [Marion 2011]
- malfunction (knockdown of calpain-6 in NIH-3T3 cells results in Rac1 activation, which promotes cell migration, spreading and lamellipodial protrusion. Upon knockdown of calpain-6, GEF-H1 translocates from microtubules to the lamellipodial region and to interact with Rac1. RhoA activity is decreased upon knockdown of calpain-6); Mus musculus [Tonami 2011]
- metabolism (the enzyme capain-6 is negatively controlled by the proteoglycan syndecan-2, that controls the activity of various cytokines and growth factors and also modulates apoptosis and response to cytotoxic agents in osteosarcoma cell lines. Syndecan-2 exerts its pro-apoptotic function through modulation of the endothelin-1/NFkappaB signaling and through downregulation of calpain-6. Calpain-6 expression in osteosarcoma cells depends on endothelin-1, a mediator of the tumor progression in bone. Syndecan-2 overexpression alters ERK1/2, PI3K/AKT and NFjB pathways that are calpain-6-promoting signals downstream of endothelin-1); Homo sapiens [Marion 2011]
- physiological function (calpain-6 expression is associated with cancer stem cell features. Calpain-6 levels are especially high in tumors that have been successfully propagated in mouse to establish patient-derived xenografts. Calpain-6 levels are increased by hypoxia in vitro and calpain-6 is detected within hypoxic areas in tumors. Calpain-6 expression depends on the stem cell transcription network that involves Oct4, Nanog, and Sox2 and is activated by hypoxia. Calpain-6 expression in sarcomas inversely correlates with senescence markers. Calpain-6 knockdown suppresses hypoxia-dependent prevention of senescence entry and also promotion of autophagic flux); Homo sapiens [Andrique 2018]
- physiological function (calpain-6 expression is associated with cancer stem cell features. In mouse models of bone sarcoma, calpain-6-expressing cells have unique tumor-initiating and metastatic capacities. Calpain-6 levels are especially high in tumors that have been successfully propagated in mouse to establish patient-derived xenografts. Calpain-6 knockdown blocks tumor development in mouse and induces depletion of the cancer stem cell population. Calpain-6 levels are increased by hypoxia in vitro and calpain-6 is detected within hypoxic areas in tumors. Calpain-6 expression depends on the stem cell transcription network that involves Oct4, Nanog, and Sox2 and is activated by hypoxia. Calpain-6 expression in sarcomas inversely correlates with senescence markers. Calpain-6 knockdown suppresses hypoxia-dependent prevention of senescence entry and also promotion of autophagic flux); Mus musculus [Andrique 2018]
- physiological function (calpain-6 is a microtubule-stabilizing protein that regulates Rac1 activity and cell motility through interaction with the Rho guanine-nucleotide-exchange factor GEF-H1. Calpain-6 is involved in the regulation of the organization of cortical actin and subsequent changes in cell motility and morphology, independent of the proteolytic activity of calpains); Mus musculus [Tonami 2011]
- physiological function (calpain-6 is a protective factor that contributes to abnormal cell survival); Homo sapiens [Marion 2011]
- physiological function (calpain-6 is an endothelin-1 signaling dependent protective factor in chemoresistant osteosarcoma); Homo sapiens [Marion 2011]
- physiological function (inflammatory cytokines induce nonproteolytic calpain-6 (CAPN6), which associates with the essential exon junction complex-loading factor CWC22 in the cytoplasm. This association disturbs the nuclear localization of CWC22, thereby suppressing the splicing of target genes, including those related to Rac1 signaling. CAPN6 deficiency in low density lipoprotein receptor-deficient mice restores CWC22/EJC/Rac1 signaling, reduces pinocytotic deposition of native low density lipoprotein in macrophages, and attenuates macrophage recruitment into the lesions, generating an atheroprotective phenotype in the aorta. In macrophages, the induction of CAPN6 in the atheroma interior limits macrophage movements, resulting in a decline in cell clearance from the lesions. Myeloid CAPN6 contributes to atherogenesis in a murine model of bone marrow transplantation); Mus musculus [Miyazaki 2016]

Expression:
- down-regulated (calpain-6 is a target gene downregulated by syndecan-2 in cells and in vivo. Syndecan-2 decreases calpain-6 expression by inhibiting endothelin-1-induced signaling); Homo sapiens [Marion 2011]
- down-regulated (calpain-6 mRNA and CAPN6 protein levels are down-regulated by 10% fetal calf serum); Mus musculus [Tonami 2011]
- up-regulated (calpain-6 expression depends on NFkappaB activity and endothelin-1. Calpain-6 expression is increased by doxorubicin); Homo sapiens [Marion 2011]
- up-regulated (calpain-6 expression in osteosarcoma cells depends on endothelin-1. Calpain-6 is increased by doxorubicin (10 ng/ml) and expressed at higher levels in doxorubicin-resistant U2OS osteosarcoma-derived cells as compared to responsive cells); Homo sapiens [Marion 2011]

Source tissue:
- 143B cell; Homo sapiens [Marion 2011, Andrique 2018]
- bone; Homo sapiens [Marion 2011]
- bone marrow; Homo sapiens [Marion 2011]
- branchial arch (first mandibular arch); Mus musculus [Tonami 2007]
- embryo (downregulated after birth); Mus musculus [Tonami 2007]
- K7M2-WT cell; Mus musculus [Andrique 2018]
- macrophage; Mus musculus [Miyazaki 2016]
- MDA-MB-231 cell; Homo sapiens [Andrique 2018]
- MG-63 cell; Homo sapiens [Marion 2011]
- MNNG/HOS cell; Homo sapiens [Marion 2011]
- NIH-3T3 cell; Mus musculus [Tonami 2011]
- osteosarcoma cell; Homo sapiens [Marion 2011]
- PC-3 cell; Homo sapiens [Andrique 2018]
- SAOS-2 cell; Homo sapiens [Marion 2011]
- TC-71 cell; Homo sapiens [Andrique 2018]
- U2-OS cell; Homo sapiens [Marion 2011, Andrique 2018]

Application:
- medicine (calpain-6 expression is associated with cancer stem cell features. Calpain-6 levels are especially high in tumors that have been successfully propagated in mouse to establish patient-derived xenografts. Calpain-6 levels are increased by hypoxia in vitro and calpain-6 is detected within hypoxic areas in tumors. Calpain-6 expression depends on the stem cell transcription network that involves Oct4, Nanog, and Sox2 and is activated by hypoxia. Calpain-6 expression in sarcomas inversely correlates with senescence markers. Calpain-6 knockdown suppresses hypoxia-dependent prevention of senescence entry and also promotion of autophagic flux); Homo sapiens [Andrique 2018]
- medicine (calpain-6 expression is associated with cancer stem cell features. In mouse models of bone sarcoma, calpain-6-expressing cells have unique tumor-initiating and metastatic capacities. Calpain-6 levels are especially high in tumors that have been successfully propagated in mouse to establish patient-derived xenografts. Calpain-6 levels are increased by hypoxia in vitro and calpain-6 is detected within hypoxic areas in tumors. Calpain-6 knockdown blocks tumor development in mouse and induces depletion of the cancer stem cell population. Calpain-6 expression depends on the stem cell transcription network that involves Oct4, Nanog, and Sox2 and is activated by hypoxia. Calpain-6 expression in sarcomas inversely correlates with senescence markers. Calpain-6 knockdown suppresses hypoxia-dependent prevention of senescence entry and also promotion of autophagic flux); Mus musculus [Andrique 2018]
- medicine (calpain-6 is a possible therapeutic target in chemoresistant osteosarcoma); Homo sapiens [Marion 2011]
- medicine (calpain-6 is a therapeutic target in chemoresistant osteosarcoma); Homo sapiens [Marion 2011]

Names used:
- calpain 6; Mus musculus [Tonami 2007]
- calpain-6; Homo sapiens, Mus musculus [Marion 2011, Tonami 2011]
- CAPN6; Mus musculus [Tonami 2011]

References:
[Tonami 2007] Tonami, K.; Kurihara, Y.; Aburatani, H.; Uchijima, Y.; Asano, T.; Kurihara, H. Calpain 6 is involved in microtubule stabilization and cytoskeletal organization (2007), Mol. Cell. Biol., 27, 2548-2561.
[Marion 2011] Marion, A.; Dieudonne, F.X.; Patino-Garcia, A.; Lecanda, F.; Marie, P.J.; Modrowski, D. Calpain-6 is an endothelin-1 signaling dependent protective factor in chemoresistant osteosarcoma (2011), Int. J. Cancer, 130, 2514-2525.
[Tonami 2011] Tonami, K.; Kurihara, Y.; Arima, S.; Nishiyama, K.; Uchijima, Y.; Asano, T.; Sorimachi, H.; Kurihara, H. Calpain-6, a microtubule-stabilizing protein, regulates Rac1 activity and cell motility through interaction with GEF-H1 (2011), J. Cell Sci., 124, 1214-1223.
[Miyazaki 2016] Miyazaki, T.; Tonami, K.; Hata, S.; Aiuchi, T.; Ohnishi, K.; Lei, X.F.; Kim-Kaneyama, J.R.; Takeya, M.; Itabe, H.; Sorimachi, H.; Kurihara, H.; Miyazaki, A. Calpain-6 confers atherogenicity to macrophages by dysregulating pre-mRNA splicing (2016), J. Clin. Invest., 126, 3417-3432 .
[Andrique 2018] Andrique, C.; Morardet, L.; Linares, L.K.; Cisse, M.Y.; Merle, C.; Chibon, F.; Provot, S.; Hay, E.; Ea, H.K.; Cohen-Solal, M.; Modrowski, D. Calpain-6 controls the fate of sarcoma stem cells by promoting autophagy and preventing senescence (2018), JCI Insight, 3, 121225 .